Insulin-like growth factor 1 (IGF1) signaling pathway and major downstream effects on cancer cells
Enhancing Immunotherapy in Ovarian Cancer: The Emerging Role of Metformin and Statins. Diana Luísa Almeida-Nunes, et al. Int J Mol Sci. 2024 Jan;25(1). PMC10779012, F2

The insulin-like growth factor 1 (IGF1) signaling pathway and major downstream effects on cancer cells. The activation of IGF1 by the ligation to its receptor (IGF-1R) activates two pathways: phosphatidylinositol 3-kinase/Akt (PI3K/AKT) and Ras/mitogen-activated protein kinase (Ras/MAPK). (a) PI3K/AKT activates nuclear factor-κB (NFκB) and mouse double minute 2 (MDM2) for cell survival and inhibits apoptosis through inhibition of BCL2 associated agonist of cell death (BAD) and Forkhead transcription factor FOXO1 (FKHR), resulting in decreased apoptosis, increased protein synthesis, cell growth, and cell proliferation, among various other effects not represented here. (b) Ras/MAPK contains an elaborate kinase cascade that ultimately leads to increased cellular proliferation by promoting the activity of transcription factors, such as ELK1. The ligation of IGF-1 to IGF-1R is modulated by IGFBPs through direct binding in the extracellular space. IGFBPs also exert several IGF-independent effects via direct interaction with cell membrane-bound proteins, such as integrins. Image created in BioRender.com (accessed on 24 November 2023). Akt—Ak strain transforming; Erk—extracellular-signal-regulated kinase; ELK1—ETS Transcription Factor like-1; IGF-1—insulin-like growth factor 1; IGF-1R—insulin-like growth factor 1 receptor; IGFBP—insulin-like growth factor binding protein; IRSs—insulin receptor substrate proteins; MEK—mitogen-activated protein kinase; mTOR—mammalian target of rapamycin; P—phosphate; PI3K—phosphatidylinositol 3-kinase; PIP2—phosphatidylinositol 3, 4 phosphate; PIP3—phosphatidylinositol 3, 4, 5 phosphate; Raf—rapidly accelerated fibrosarcoma; Ras—rat sarcoma; SHC—Src homology/collagen

Automatic matches of the figure's words to Homo sapiens gene names (unchecked): MTOR, IGF1R, IGF1, MDM2, BAD, ELK1
